MNXR115925: glucuronoxylan 4-O-methyltransferase

Reaction: S-adenosyl-L-homocysteine (MNXM1102167) + [glucuronoxylan] 4-O-methyl-D-glucuronate (MNXM739935) = S-adenosyl-L-methionine (MNXM1363767) + an alpha-D-glucuronoside (MNXM740661)
Not balanced or not checked.
Compounds:
- S-adenosyl-L-homocysteine (MNXM1102167; chebi:57856), C14H20N6O5S, charge 0, SMILES NC1=NC=NC2=C1N=CN2[C@@H]1O[C@H](CSCC[C@H]([NH3+])C(=O)[O-])[C@@H](O)[C@H]1O
- [glucuronoxylan] 4-O-methyl-D-glucuronate (MNXM739935; metacycM:GLUCURONOXYLAN-4-O-METHYL-D-GLUCURONATE), C7H10O7*, charge -1, SMILES [*]O[C@H]1O[C@H](C(=O)[O-])[C@@H](OC)[C@H](O)[C@H]1O
- S-adenosyl-L-methionine (MNXM1363767; chebi:59789), C15H23N6O5S, charge 1, SMILES C[S+](CC[C@H]([NH3+])C(=O)[O-])C[C@H]1O[C@@H](N2C=NC3=C2N=CN=C3N)[C@H](O)[C@@H]1O
- an alpha-D-glucuronoside (MNXM740661; chebi:58899), C6H8O7*, charge -1, SMILES [*]O[C@H]1O[C@H](C(=O)[O-])[C@@H](O)[C@H](O)[C@H]1O
EC numbers: 2.1.1.112 (glucuronoxylan 4-O-methyltransferase)

The same reaction in each source database:
- MetaCyc GLUCURONOXYLAN-4-O-METHYLTRANSFERASE-RXN: S-adenosyl-L-methionine + [glucuronoxylan] D-glucuronate => [glucuronoxylan] 4-O-methyl-D-glucuronate + S-adenosyl-L-homocysteine + H+
